glrbb (ZFIN:ZDB-GENE-040801-106)
Organism: Danio rerio
Type: Gene Ontology causal activity model

Annotated activities:
- glrbb has extracellularly glycine-gated chloride channel activity [PMID 15928085]
- glrbb acts causally upstream of or within intracellular protein localization [PMID 15928085]